Aspartate aminotransferase, chloroplastic (ASP5, UniProt P46248)

Organism: Arabidopsis thaliana
EC: 2.6.1.1

Reactions catalysed:
Oxalacetic acid + L-Glutamic acid <=> L-Aspartic acid + Oxoglutaric acid

Function:
Amino acid aminotransferase important for the metabolism of amino acids and Krebs-cycle related organic acids. No activity with D-Asp or D-Ala as amino donors. In plants, it is involved in nitrogen metabolism and in aspects of carbon and energy metabolism.